VX-agent
Macaca mulatta, Comparative Toxicogenomics Database, MeSH C009680

VX-agent results in decreased activity of protein:
- ACHE (PMID 20096273)

Interactions in context:
- asoxime chloride inhibits the reaction [VX-agent results in decreased activity of ACHE protein] (PMID 20096273)
- HLo 7 inhibits the reaction [VX-agent results in decreased activity of ACHE protein] (PMID 20096273)
- N,N'-monomethylenebis(pyridiniumaldoxime) inhibits the reaction [VX-agent results in decreased activity of ACHE protein] (PMID 20096273)
- pralidoxime inhibits the reaction [VX-agent results in decreased activity of ACHE protein] (PMID 20096273)
